RDH12 (retinol dehydrogenase 12 (all-trans/9-cis/11-cis))
Signalling relations curated in SPIKE. Organism: Homo sapiens.

Interacts with: UBC (IP) [PMID 20006610]